Organism: Homo sapiens
Source: CORUM
Cell line: CHO cells
Purification: coimmunoprecipitation
Reference: PMID 19329486

Subunits (2):
- MC5R (melanocortin 5 receptor): Melanocortin receptor 5
- MRAP (melanocortin 2 receptor accessory protein): Melanocortin-2 receptor accessory protein

Complex: MC5R-MRAP complex
MRAP and MRAP2 can interact with all 5 melanocortin receptors (MCRs). This interaction results in MC2R surface expression and signaling. In contrast, MRAP and MRAP2 can reduce MC1R, MC3R, MC4R, and MC5R responsiveness to [Nle4,D-Phe7]alpha-melanocyte-stimulating hormone (NDP-MSH) (PMID: 19329486). MC2 (ACTH) receptors require MC2 receptor accessory protein (MRAP) to reach the cell surface. MRAP has the opposite effect on the closely related MC5 receptor. MC5 receptor was at the plasma membrane in the absence of MRAP, but trapped intracellularly when expressed with MRAP. MC2 receptor-MRAP dimers were present at the plasma membrane, whereas MC5 receptor-MRAP dimers were intracellular (PMID: 19535343).
Functions: G protein-coupled receptor signaling pathway
